MNXR194114: reaction in the MetaNetX namespace

Reaction: UDP + prunetin-5-O-beta-D-glucuronide = UDP-alpha-D-glucuronate + prunetin
Mass and charge balanced.
Compounds:
- UDP (MNXM1102128; chebi:58223), C9H11N2O12P2, charge -3, SMILES O=C1C=CN([C@@H]2O[C@H](COP(=O)([O-])OP(=O)([O-])[O-])[C@@H](O)[C@H]2O)C(=O)N1
- prunetin-5-O-beta-D-glucuronide (MNXM1113196; chebi:147405), C22H19O11, charge -1, SMILES COC1=CC(O[C@@H]2O[C@H](C(=O)[O-])[C@@H](O)[C@H](O)[C@H]2O)=C2C(=O)C(C3=CC=C(O)C=C3)=COC2=C1
- UDP-alpha-D-glucuronate (MNXM1104890; chebi:58052), C15H19N2O18P2, charge -3, SMILES O=C1C=CN([C@@H]2O[C@H](COP(=O)([O-])OP(=O)([O-])O[C@H]3O[C@H](C(=O)[O-])[C@@H](O)[C@H](O)[C@H]3O)[C@@H](O)[C@H]2O)C(=O)N1
- prunetin (MNXM9059; chebi:147403), C16H11O5, charge -1, SMILES COC1=CC([O-])=C2C(=O)C(C3=CC=C(O)C=C3)=COC2=C1

The same reaction in each source database:
- Rhea 63612: prunetin + UDP-alpha-D-glucuronate = prunetin-5-O-beta-D-glucuronide + UDP
